# Sodium ferric gluconate complex (USAN)
KEGG drug D05859
Also called: Ferrlecit (TN)

## Properties
Formula: C6H11O7. nFe. nNa

## Efficacy
Hematinic, Supplement (iron)

## Classification
USP drug classification > Electrolytes/Minerals/Metals/Vitamins > Electrolyte/ Mineral Replacement > Sodium
New drug approvals in the USA [br08319.html] > New molecular entities and new therapeutic biological products
New drug approvals in the USA, Europe and Japan [br08328.html] > Approval dates by FDA, EMA and PMDA

## Comment
Hematinic used in the management of iron deficiency in hemodialysis patients for whom oral iron is insufficient
Product: D05859<US>

## Cross-references
CAS: 34089-81-1
PubChem: 47207520
LigandBox: D05859
